Reaction: L-Valine + (S)-3-Methyl-2-oxopentanoate <-> L-Isoleucine + alpha-Ketovaline (SABIO-RK)

Homo sapiens: branched-chain-amino-acid transaminase (EC 2.6.1.42), BCAT2 (O15382). Source: Roles for cysteine residues in the regulatory CXXC motif of human mitochondrial branched chain aminotransferase enzyme (PMID 15182179).
  alpha-Ketovaline + L-Isoleucine => (S)-3-Methyl-2-oxopentanoate + L-Valine; recombinant; pH 7.8, 37 °C; kcat 230 ± 1 s^-1, concentration(alpha-Ketovaline) 0.002 M, concentration(L-Isoleucine) 0 to 0.002 M, Km(L-Isoleucine) 0.00062 ± 3e-05 M
  L-Isoleucine + alpha-Ketovaline => (S)-3-Methyl-2-oxopentanoate + L-Valine
  alpha-Ketovaline + L-Isoleucine => (S)-3-Methyl-2-oxopentanoate + L-Valine
  alpha-Ketovaline + L-Isoleucine => L-Valine + (S)-3-Methyl-2-oxopentanoate